Gene cluster studied by experiment.
Organism: Bacteroides thetaiotaomicron
Genome: AE015928.1, 5012915-5031551
Loci: BT_3853-BT_3862
Evidence: microarray, qPCR
PMID: 18996345

Genes in order:

BT_3853, 1-2574 (+)
BT_3854, 3136-6174 (+): transporter, TC 1.B.14.6.2
BT_3855, 6186-8117 (+)
BT_3856, 8146-8841 (+)
BT_3857, 8860-10767 (+)
BT_3858, 10799-13066 (+): CAZyme, GH92
BT_3859, 13105-15081 (+)
BT_3860, 15115-16245 (+)
BT_3861, 16272-17414 (+)
BT_3862, 17489-18637 (+): CAZyme, GH99

Together, these records describe alpha-mannan degradation locus of Bacteroides thetaiotaomicron (PUL0379).